Glycerol degradation via glycerol kinase pathway in Escherichia coli O45:K1 (strain S88 / ExPEC)

Class: Polyol metabolism

Sub-pathway: sn-glycerol 3-phosphate from glycerol
Step 1 of 1: Glycerol kinase, gene glpK (ECS88_4376), UniProt B7MI58, EC 2.7.1.30
  glycerol + ATP = sn-glycerol 3-phosphate + ADP + H(+) [RHEA:21644]
  Regulation: Activity of this regulatory enzyme is affected by several metabolites. Allosterically and non-competitively inhibited by fructose 1,6-bisphosphate (FBP) and unphosphorylated phosphocarrier protein EIIA-Glc (III-Glc), an integral component of the bacterial phosphotransferase (PTS) system.
  Evidence for the pathway: by sequence model

Sub-pathway: glycerone phosphate from sn-glycerol 3-phosphate (anaerobic route)
Step 1 of 1: Anaerobic glycerol-3-phosphate dehydrogenase subunit B, gene glpB (ECS88_2389), UniProt B7MG07, EC 1.1.5.3
  a quinone + sn-glycerol 3-phosphate = dihydroxyacetone phosphate + a quinol [RHEA:18977]
  Cofactors: FMN
  Evidence for the pathway: by sequence model
